Metoprolol succinate (USP)
KEGG drug D00635
Also called: Toprol XL (TN)

[Properties]
* Formula: (C15H25NO3)2. C4H6O4
* Exact mass: 652.3935
* Mol weight: 652.81

[Efficacy]
* Antihypertensive, Vasodilator, beta1-Adrenergic receptor antagonist

[Diseases]
* Hypertension
* Angina pectoris

[Targets]
* ADRB1

[Pathways of the targets]
* Neuroactive ligand-receptor interaction (hsa04080)
* Adrenergic signaling in cardiomyocytes (hsa04261)

[Metabolism]
* Enzyme: CYP2D6

[Class]
* Cardiovascular agent
* DG01466  Adrenergic receptor antagonist
* DG01464  beta-Adrenergic receptor antagonist (Beta blocker)
* DG01461  beta1-Adrenergic receptor antagonist
* DG01653  Antiarrhythmics
* DG01806  Class II antiarrhythmic agent
* DG03231  Antihypertensive
* Metabolizing enzyme substrate
* DG01644  CYP2D6 substrate

[Products]
* METOPROLOL SUCCINATE (A-S Medication Solutions), METOPROLOL SUCCINATE (A-S Medication Solutions), METOPROLOL SUCCINATE (A-S Medication Solutions), METOPROLOL SUCCINATE (A-S Medication Solutions), METOPROLOL SUCCINATE (A-S Medication Solutions), METOPROLOL SUCCINATE (A-S Medication Solutions), METOPROLOL SUCCINATE (A-S Medication Solutions), METOPROLOL SUCCINATE (A-S Medication Solutions), METOPROLOL SUCCINATE (A-S Medication Solutions), METOPROLOL SUCCINATE (A-S Medication Solutions), METOPROLOL SUCCINATE (A-S Medication Solutions), METOPROLOL SUCCINATE (A-S Medication Solutions), METOPROLOL SUCCINATE (A-S Medication Solutions), METOPROLOL SUCCINATE (A-S Medication Solutions), METOPROLOL SUCCINATE (A-S Medication Solutions), METOPROLOL SUCCINATE (A-S Medication Solutions), METOPROLOL SUCCINATE (A-S Medication Solutions), METOPROLOL SUCCINATE (A-S Medication Solutions), METOPROLOL SUCCINATE (A-S Medication Solutions), METOPROLOL SUCCINATE (A-S Medication Solutions), METOPROLOL SUCCINATE (A-S Medication Solutions), METOPROLOL SUCCINATE (Actavis Pharma), METOPROLOL SUCCINATE (American Health Packaging), METOPROLOL SUCCINATE (Aphena Pharma Solutions - Tennessee), METOPROLOL SUCCINATE (Aphena Pharma Solutions - Tennessee), METOPROLOL SUCCINATE (Aphena Pharma Solutions - Tennessee), METOPROLOL SUCCINATE (Aphena Pharma Solutions - Tennessee), METOPROLOL SUCCINATE (Aphena Pharma Solutions - Tennessee), METOPROLOL SUCCINATE (Aphena Pharma Solutions - Tennessee), METOPROLOL SUCCINATE (Ascend Laboratories), METOPROLOL SUCCINATE (AvPAK), METOPROLOL SUCCINATE (BluePoint Laboratories), METOPROLOL SUCCINATE (BluePoint Laboratories), METOPROLOL SUCCINATE (BluePoint Laboratories), METOPROLOL SUCCINATE (BluePoint Laboratories), METOPROLOL SUCCINATE (BluePoint Laboratories), METOPROLOL SUCCINATE (Bryant Ranch Prepack), METOPROLOL SUCCINATE (Bryant Ranch Prepack), METOPROLOL SUCCINATE (Bryant Ranch Prepack), METOPROLOL SUCCINATE (Bryant Ranch Prepack), METOPROLOL SUCCINATE (Bryant Ranch Prepack), METOPROLOL SUCCINATE (Bryant Ranch Prepack), METOPROLOL SUCCINATE (Bryant Ranch Prepack), METOPROLOL SUCCINATE (Bryant Ranch Prepack), METOPROLOL SUCCINATE (Bryant Ranch Prepack), METOPROLOL SUCCINATE (Bryant Ranch Prepack), METOPROLOL SUCCINATE (Bryant Ranch Prepack), METOPROLOL SUCCINATE (Bryant Ranch Prepack), METOPROLOL SUCCINATE (Bryant Ranch Prepack), METOPROLOL SUCCINATE (Bryant Ranch Prepack), METOPROLOL SUCCINATE (Bryant Ranch Prepack), METOPROLOL SUCCINATE (Bryant Ranch Prepack), METOPROLOL SUCCINATE (Bryant Ranch Prepack), METOPROLOL SUCCINATE (Bryant Ranch Prepack), METOPROLOL SUCCINATE (Bryant Ranch Prepack), METOPROLOL SUCCINATE (Bryant Ranch Prepack), METOPROLOL SUCCINATE (Bryant Ranch Prepack), METOPROLOL SUCCINATE (Bryant Ranch Prepack), METOPROLOL SUCCINATE (Bryant Ranch Prepack), METOPROLOL SUCCINATE (Bryant Ranch Prepack), METOPROLOL SUCCINATE (Bryant Ranch Prepack), METOPROLOL SUCCINATE (Bryant Ranch Prepack), METOPROLOL SUCCINATE (Bryant Ranch Prepack), METOPROLOL SUCCINATE (Bryant Ranch Prepack), METOPROLOL SUCCINATE (Bryant Ranch Prepack), METOPROLOL SUCCINATE (Bryant Ranch Prepack), METOPROLOL SUCCINATE (Bryant Ranch Prepack), METOPROLOL SUCCINATE (Bryant Ranch Prepack), METOPROLOL SUCCINATE (Bryant Ranch Prepack), METOPROLOL SUCCINATE (Bryant Ranch Prepack), METOPROLOL SUCCINATE (Camber Pharmaceuticals), METOPROLOL SUCCINATE (Cardinal Health 107), METOPROLOL SUCCINATE (Cardinal Health 107), METOPROLOL SUCCINATE (Cardinal Health 107), METOPROLOL SUCCINATE (Cardinal Health 107), METOPROLOL SUCCINATE (Cardinal Health 107), METOPROLOL SUCCINATE (Cardinal Health 107), METOPROLOL SUCCINATE (Cipla USA), METOPROLOL SUCCINATE (Coupler LLC), METOPROLOL SUCCINATE (Coupler LLC), METOPROLOL SUCCINATE (Coupler LLC), METOPROLOL SUCCINATE (Coupler LLC), METOPROLOL SUCCINATE (Cranbury Pharmaceuticals), METOPROLOL SUCCINATE (Direct_Rx), METOPROLOL SUCCINATE (Direct_Rx), METOPROLOL SUCCINATE (Dr. Reddy's Laboratories Limited), METOPROLOL SUCCINATE (Dr. Reddy's Laboratories Limited), METOPROLOL SUCCINATE (Dr. Reddy's Laboratories), METOPROLOL SUCCINATE (Dr. Reddy's Laboratories), METOPROLOL SUCCINATE (Epic Pharma), METOPROLOL SUCCINATE (Golden State Medical Supply), METOPROLOL SUCCINATE (Granules India), METOPROLOL SUCCINATE (Granules Pharmaceuticals), METOPROLOL SUCCINATE (Ingenus Pharmaceuticals), METOPROLOL SUCCINATE (Major Pharmaceuticals), METOPROLOL SUCCINATE (Major Pharmaceuticals), METOPROLOL SUCCINATE (NCS HealthCare of KY), METOPROLOL SUCCINATE (NCS HealthCare of KY), METOPROLOL SUCCINATE (Northstar Rx LLC), METOPROLOL SUCCINATE (Northstar Rx LLC), METOPROLOL SUCCINATE (Northwind Health Company), METOPROLOL SUCCINATE (Northwind Health Company), METOPROLOL SUCCINATE (Northwind Health Company), METOPROLOL SUCCINATE (Northwind Health Company), METOPROLOL SUCCINATE (Northwind Health Company), METOPROLOL SUCCINATE (Northwind Health Company), METOPROLOL SUCCINATE (Northwind Health Company), METOPROLOL SUCCINATE (Northwind Health Company), METOPROLOL SUCCINATE (Northwind Health Company), METOPROLOL SUCCINATE (Northwind Health Company), METOPROLOL SUCCINATE (Northwind Health Company), METOPROLOL SUCCINATE (NuCare Pharmaceutcals), METOPROLOL SUCCINATE (NuCare Pharmaceuticals), METOPROLOL SUCCINATE (NuCare Pharmaceuticals), METOPROLOL SUCCINATE (NuCare Pharmaceuticals), METOPROLOL SUCCINATE (NuCare Pharmaceuticals), METOPROLOL SUCCINATE (NuCare Pharmaceuticals), METOPROLOL SUCCINATE (Oryza Pharmaceuticals), METOPROLOL SUCCINATE (Oryza pharmaceuticals), METOPROLOL SUCCINATE (PD-Rx Pharmaceuticals), METOPROLOL SUCCINATE (PD-Rx Pharmaceuticals), METOPROLOL SUCCINATE (PD-Rx Pharmaceuticals), METOPROLOL SUCCINATE (PD-Rx Pharmaceuticals), METOPROLOL SUCCINATE (PD-Rx Pharmaceuticals), METOPROLOL SUCCINATE (PD-Rx Pharmaceuticals), METOPROLOL SUCCINATE (Preferred Pharmaceuticals), METOPROLOL SUCCINATE (Preferred Pharmaceuticals), METOPROLOL SUCCINATE (Preferred Pharmaceuticals), METOPROLOL SUCCINATE (Preferred Pharmaceuticals), METOPROLOL SUCCINATE (Proficient Rx LP), METOPROLOL SUCCINATE (Proficient Rx LP), METOPROLOL SUCCINATE (Proficient Rx LP), METOPROLOL SUCCINATE (Proficient Rx LP), METOPROLOL SUCCINATE (Proficient Rx LP), METOPROLOL SUCCINATE (Proficient Rx LP), METOPROLOL SUCCINATE (Proficient Rx LP), METOPROLOL SUCCINATE (Proficient Rx LP), METOPROLOL SUCCINATE (Proficient Rx LP), METOPROLOL SUCCINATE (Proficient Rx LP), METOPROLOL SUCCINATE (Proficient Rx LP), METOPROLOL SUCCINATE (Proficient Rx LP), METOPROLOL SUCCINATE (Proficient Rx LP), METOPROLOL SUCCINATE (Proficient Rx LP), METOPROLOL SUCCINATE (Proficient Rx LP), METOPROLOL SUCCINATE (Quallent Pharmaceuticals Health LLC), METOPROLOL SUCCINATE (Quallent Pharmaceuticals Health LLC), METOPROLOL SUCCINATE (REMEDYREPACK), METOPROLOL SUCCINATE (REMEDYREPACK), METOPROLOL SUCCINATE (REMEDYREPACK), METOPROLOL SUCCINATE (REMEDYREPACK), METOPROLOL SUCCINATE (REMEDYREPACK), METOPROLOL SUCCINATE (REMEDYREPACK), METOPROLOL SUCCINATE (REMEDYREPACK), METOPROLOL SUCCINATE (REMEDYREPACK), METOPROLOL SUCCINATE (REMEDYREPACK), METOPROLOL SUCCINATE (REMEDYREPACK), METOPROLOL SUCCINATE (REMEDYREPACK), METOPROLOL SUCCINATE (REMEDYREPACK), METOPROLOL SUCCINATE (Redpharm Drug), METOPROLOL SUCCINATE (Redpharm Drug), METOPROLOL SUCCINATE (Redpharm Drug), METOPROLOL SUCCINATE (Redpharm Drug), METOPROLOL SUCCINATE (Redpharm Drug), METOPROLOL SUCCINATE (ST. MARY'S MEDICAL PARK PHARMACY), METOPROLOL SUCCINATE (ST. MARY'S MEDICAL PARK PHARMACY), METOPROLOL SUCCINATE (Slate Run Pharmaceuticals), METOPROLOL SUCCINATE (St Mary's Medical Park Pharmacy), METOPROLOL SUCCINATE (St. Mary's Medical Park Pharmacy), METOPROLOL SUCCINATE (Zhejiang Jutai Pharamceutical), METOPROLOL SUCCINATE (Zydus Lifesciences Limited), METOPROLOL SUCCINATE (Zydus Pharmaceuticals (USA)), METOPROLOL SUCCINATE ER (DIrect_Rx), METOPROLOL SUCCINATE ER (Direct_Rx)

[Classification]
* Anatomical Therapeutic Chemical (ATC) classification > C CARDIOVASCULAR SYSTEM > C07 BETA BLOCKING AGENTS > C07A BETA BLOCKING AGENTS > C07AB Beta blocking agents, selective > C07AB02 Metoprolol
* USP drug classification > Cardiovascular Agents > Beta-adrenergic Blocking Agents > Beta-1 Selective > Metoprolol
* Drug groups > Cardiovascular agent > DG01466  Adrenergic receptor antagonist > DG01464  beta-Adrenergic receptor antagonist (Beta blocker) > DG01461  beta1-Adrenergic receptor antagonist > DG00313  Metoprolol
* Drug groups > Cardiovascular agent > DG01653  Antiarrhythmics > DG01806  Class II antiarrhythmic agent > DG00313  Metoprolol
* Drug groups > Cardiovascular agent > DG03231  Antihypertensive > DG00313  Metoprolol
* Drug groups > Metabolizing enzyme substrate > DG01644  CYP2D6 substrate > DG00313  Metoprolol
* Target-based classification of drugs > G Protein-coupled receptors > Rhodopsin family > Adrenaline > ADRB1
* Drug metabolizing enzymes and transporters [br08309.html] > Drug metabolizing enzymes
* Pharmacogenomic biomarkers [br08341.html] > Polymorphisms and mutations affecting drug response

[Comment]
* Propranolol derivative
* ATC code: C07AB02
* Chemical structure group: DG00313
* Product (DG00313): D00601<JP/US> D00635<US>
* Product (mixture): D10273<US>

[Cross-references]
* CAS: 98418-47-4
* PubChem: 7847701
* ChEBI: 6905
* LigandBox: D00635
